N(7)-methylguanine-tRNA biosynthesis in Clostridium botulinum (strain Langeland / NCTC 10281 / Type F)

Class: tRNA modification

Member: tRNA (guanine-N(7)-)-methyltransferase, gene trmB (CLI_0579), UniProt A7GAQ4, EC 2.1.1.33
  guanosine(46) in tRNA + S-adenosyl-L-methionine = N(7)-methylguanosine(46) in tRNA + S-adenosyl-L-homocysteine [RHEA:42708]
  Function: Catalyzes the formation of N(7)-methylguanine at position 46 (m7G46) in tRNA.
  Evidence for the pathway: by sequence model
